Text mining of the figure suggests these Homo sapiens genes: WNT3A, GSK3B, APC, CTNNB1, MST1, SAV1, WBP2, LATS2, LATS1, ENO1, HOMER3, JUN, AXIN2, TNIK, AXIN1
Text mining of the figure suggests these Mus musculus genes: Wnt3a, Gsk3b, Apc, Ctnnb1, Mst1, Sav1, pk, pl, Wbp2, Lats2, Lats1, Eno1, Homer3, Jun, Axin2, Tnik, Axin1

Caption: Wnt pathway: WBP2 transcriptionally regulates the TINK expression gene positively through GPS1 and JNK/c-Jun proteins. WBP2-induced Wnt3A-mediated Wnt signaling pathway activation results in an increased β-catenin expression, which in interaction with WBP2, TNIK, and TCF proteins elevates the expression of Axin2 protein. Hippo pathway: Upon inactivation of the Hippo signaling pathway, YAP, and TAZ oncoproteins enter the nucleus and interact with WBP2 to increase the transcription of downstream oncogenic genes. PI3K pathway: WBP2 interacts with ENO1 and Homer3, resulting in modulating the ENO1-PI3K/Akt signaling pathway. The overall outcome of WBP2 involvement in various pathways is increased cell growth and proliferation, invasion, and metastasis.
Paper: The emerging roles of WBP2 oncogene in human cancers. Hossein Tabatabaeian, et al. Oncogene. 2020;39(24):4621-4635. PMC7286818, F2
Pathway figure: Emerging roles of WBP2 oncogene in human cancers
